Enzyme: IL6ST
Organism: Homo sapiens
Modification: phosphorylation
Protein name: Interleukin-6 receptor subunit beta

Substrates and sites (the sources may list a subunit or partner of the modifying enzyme):
1. IL6ST: Ser659 [SIGNOR; PMID 8511589]; Ser661 [SIGNOR; PMID 8511589]
2. JAK2: Tyr1007 [SIGNOR; PMID 9716487]; Tyr1008 [SIGNOR; PMID 9716487]